ZDB-PUB-191212-16 MMP
Organism: Danio rerio
Type: Gene Ontology causal activity model

Activities:
1. metallopeptidase activity, enabled by mmp11a [PMID 31816958]
2. protein binding, enabled by timp4.1 [PMID 31816958]
3. protein binding, enabled by mmp11b [PMID 31816958]

Gene products: mmp11a, mmp11b, timp4.1